RHEA:82847: (2E)-geranylhydroquinone + reduced [NADPH--hemoprotein reductase] + O2 = wigandol + oxidized [NADPH--hemoprotein reductase] + 2 H2O + H(+)

Left side:
- (2E)-geranylhydroquinone [geranylhydroquinone]: CHEBI:24233; formula C16H22O2, charge 0; SMILES CC(C)=CCC/C(C)=C/Cc1cc(O)ccc1O
- reduced [NADPH--hemoprotein reductase]: GENERIC:11964; reactive part FMNH2 (CHEBI:57618)
- O2 [dioxygen]: CHEBI:15379; formula O2, charge 0; SMILES O=O
Right side:
- wigandol: CHEBI:232537; formula C16H20O2, charge 0; SMILES C/C1=C/CC/C(C)=C/Cc2c(O)ccc(O)c2C1
- oxidized [NADPH--hemoprotein reductase]: GENERIC:11965; reactive part FMN (CHEBI:58210)
- H(+) [hydron]: CHEBI:15378; formula H, charge 1; SMILES [H+]
- 2 x H2O [water]: CHEBI:15377; formula H2O, charge 0; SMILES O
Reaction SMILES (left to right): CC(C)=CCC/C(C)=C/CC1=CC(O)=CC=C1O.CC1=C(C)C=C2C(=C1)NC1=C(NC(=O)NC1=O)N2C[C@H](O)[C@H](O)[C@H](O)COP(=O)([O-])[O-].O=O>>C/C1=C/CC/C(C)=C/CC2=C(O)C=CC(O)=C2C1.CC1=C(C)C=C2C(=C1)/N=C1/C(=O)[N-]C(=O)N=C1N2C[C@H](O)[C@H](O)[C@H](O)COP(=O)([O-])[O-].[H]O[H].[H]O[H].[H+]
Status: approved, chemically balanced.

Enzymes curated in Swiss-Prot (1 proteins, 1 organisms):
- Ampulloclitocybe clavipes (Club foot) (Clitocybe clavipes): claR, Cytochrome P450 monooxygenase claR (P9WEI7; physiological direction left-to-right; experimental; PMID:38602511)

Literature: PMID:38602511
